A drug

Properties
- Formula: C16H26N2O3. HCl
- Exact mass: 330.1710
- Mol weight: 330.85

Efficacy
- Anesthetic (topical, ophthalmic)

Targets
- SCN1A
- SCN2A
- SCN3A
- SCN4A
- SCN5A
- SCN8A
- SCN9A
- SCN10A
- SCN11A

Class
- Neuropsychiatric agent
- DG02030  Anesthetics
- DG01675  Local anesthetic

The drug described above: Proparacaine hydrochloride (USP)
KEGG drug D02098
Also called: Alcaine (TN); Ophthetic (TN)

Products
- ALCAINE (Alcon Laboratories), PROPARACAINE HYDROCHLORIDE (A-S Medication Solutions), PROPARACAINE HYDROCHLORIDE (Bausch & Lomb Incorporated), PROPARACAINE HYDROCHLORIDE (Lifestar Pharma LLC), PROPARACAINE HYDROCHLORIDE (Micro Labs Limited), PROPARACAINE HYDROCHLORIDE (NuCare Pharmaceuticals), PROPARACAINE HYDROCHLORIDE (NuCare Pharmaceuticals), PROPARACAINE HYDROCHLORIDE (REMEDYREPACK), PROPARACAINE HYDROCHLORIDE (Sandoz), PROPARACAINE HYDROCHLORIDE (Somerset Therapeutics), PROPARACAINE HYDROCHLORIDE (Sportpharm LLC), PROPARACAINE HYDROCHLORIDE (Sportpharm LLC), PROPARACAINE HYDROCHLORIDE (Sportpharm LLC)

Classification
- Anatomical Therapeutic Chemical (ATC) classification > S SENSORY ORGANS > S01 OPHTHALMOLOGICALS > S01H LOCAL ANESTHETICS > S01HA Local anesthetics > S01HA04 Proxymetacaine
- Drug groups > Neuropsychiatric agent > DG02030  Anesthetics > DG01675  Local anesthetic > DG01145  Proxymetacaine
- Target-based classification of drugs > Ion channels > Voltage-gated ion channels > Sodium channels > SCN1A
- Target-based classification of drugs > Ion channels > Voltage-gated ion channels > Sodium channels > SCN2A
- Target-based classification of drugs > Ion channels > Voltage-gated ion channels > Sodium channels > SCN3A
- Target-based classification of drugs > Ion channels > Voltage-gated ion channels > Sodium channels > SCN4A
- Target-based classification of drugs > Ion channels > Voltage-gated ion channels > Sodium channels > SCN5A
- Target-based classification of drugs > Ion channels > Voltage-gated ion channels > Sodium channels > SCN8A
- Target-based classification of drugs > Ion channels > Voltage-gated ion channels > Sodium channels > SCN9A
- Target-based classification of drugs > Ion channels > Voltage-gated ion channels > Sodium channels > SCN10A
- Target-based classification of drugs > Ion channels > Voltage-gated ion channels > Sodium channels > SCN11A

Comment
- ATC code: S01HA04
- Chemical structure group: DG01145
- Product (DG01145): D02098<US>

Cross-references
- CAS: 5875-06-9
- PubChem: 7849159
- LigandBox: D02098
- J-GLOBAL: J220.046E
